Scheme of the role of (+)‐naltrexone and (+)‐naloxone in TLR4 signalling
Pharmacological characterization of the opioid inactive isomers (+)‐naltrexone and (+)‐naloxone as antagonists of toll‐like receptor 4. X Wang, et al. Br J Pharmacol. 2016 Mar;173(5):856-869. PMC4761092, F10

Scheme of the role of (+)‐naltrexone and (+)‐naloxone in TLR4 signalling. TLR4 signals via two main pathways involving the adaptor proteins, MyD88 or TRIF. MyD88‐dependent signalling induces activation of the transcription factors NF‐κB and AP‐1. TRIF‐dependent signalling causes the activation of NF‐κB and IRF3. NF‐κB and AP‐1 activation results in the induction of pro‐inflammatory cytokines. IRF3 activation induces type I IFN production. IFN‐β activates the type I IFN receptor and its corresponding JAK‐STAT pathway in an autocrine and paracrine fashion, leading to the production of inducible NOS. It should be pointed out that these TLR4 signalling pathways have been well characterized (Takeuchi and Akira, 2010). (+)‐Naltrexone and (+)‐naloxone bind to the MD2 and biasedly inhibit the TLR4‐TRIF‐IRF3 signalling pathway (thin line). The unaffected signalling pathway is represented by a thick line.

Candidate Mus musculus genes, from OCR of the figure and alias matching: Tlr4, Myd88, Irf3, Il16
